GPCR - AC activating
GO-CAM causal activity model. Organism: Homo sapiens.
Gene products: ADCY1, FSHB, FSHR, GNAS

Activities:
1. follicle-stimulating hormone activity, enabled by FSHB [author statement supported by traceable reference: PMID 27889227]
   input: FSHR [PMID 27889227]
   occurs in: extracellular region [PMID 27889227]
   part of: adenylate cyclase-activating G protein-coupled receptor signaling pathway [PMID 27889227]
   directly positively regulates (+) step 2 (FSHR follicle-stimulating hormone receptor activity) [author statement supported by traceable reference: PMID 27889227]
2. follicle-stimulating hormone receptor activity, enabled by FSHR [author statement supported by traceable reference: PMID 27889227]
   occurs in: plasma membrane [PMID 27889227]
   part of: adenylate cyclase-activating G protein-coupled receptor signaling pathway [PMID 27889227]
   indirectly positively regulates (+) step 3 (GNAS adenylate cyclase activator activity) [author statement supported by traceable reference: PMID 27889227]
3. adenylate cyclase activator activity, enabled by GNAS [author statement supported by traceable reference, direct assay: PMID 27889227]
   occurs in: cytoplasmic side of plasma membrane [PMID 27889227]
   part of: adenylate cyclase-activating G protein-coupled receptor signaling pathway [PMID 27889227]
   directly positively regulates (+) step 4 (ADCY1 adenylate cyclase activity) [author statement supported by traceable reference, direct assay: PMID 123, PMID 27889227]
4. adenylate cyclase activity, enabled by ADCY1 [author statement supported by traceable reference: PMID 27889227]
   occurs in: plasma membrane [PMID 27889227]
   part of: adenylate cyclase-activating G protein-coupled receptor signaling pathway [PMID 27889227]; cAMP biosynthetic process [PMID 27889227]